Cycloheximide
Oncorhynchus mykiss, Comparative Toxicogenomics Database, MeSH D003513

Interactions in context:
- Cycloheximide inhibits the reaction [Dactinomycin results in increased expression of CYP1A protein] (PMID 16466815)
- Cycloheximide inhibits the reaction [Resveratrol results in increased expression of CYP1A protein] (PMID 16466815)
- Cycloheximide inhibits the reaction [Tetrachlorodibenzodioxin results in increased expression of CYP1A1 protein] (PMID 11370812)
- Cycloheximide promotes the reaction [Phenobarbital results in increased expression of CYP1A1 mRNA] (PMID 8663422)
- Cycloheximide promotes the reaction [Tetrachlorodibenzodioxin results in increased expression of CYP1A1 mRNA] (PMID 8663422)
